netarsudil
Type: synthetic organic, approved drug

Targets:
1. Rho associated coiled-coil containing protein kinase 1 [ROCK1] (inhibitor, inhibition; pIC50 7.5; human; PMID 31330446)
2. Rho associated coiled-coil containing protein kinase 2 [ROCK2] (inhibitor, inhibition; pIC50 7.9; human; PMID 31330446)
3. Rho associated coiled-coil containing protein kinase 2 [ROCK2] (inhibitor, inhibition; pKi 8.7; human; PMID 27072905)